ModelSEED biochemistry: reactions without an EC number (Primary Database) (part 84 of 108)

21104 reactions.

2-ethyl-L-serine <=> Formaldehyde + (S)-2-Aminobutanoate
  64168, rxn55620; Rhea 64168, 64169, 64170, 64171
L-altrarate <=> D-Mucic acid
  64172, rxn55621; dG'0 0.0 +/- 0.0 kcal/mol (eQuilibrator); Rhea 64172, 64173, 64174, 64175
H2O + N-(9Z-octadecenoyl)-L-tryptophan <=> L-Tryptophan + Oleate
  64176, rxn55622; Rhea 64176, 64177, 64178, 64179
H2O + H+ + an N-(fatty acyl)-L-tryptophan <=> Carboxylic acid + L-Tryptophan
  64180, rxn55623; Rhea 64180, 64181, 64182, 64183
H2O + N-(9Z-octadecenoyl)-L-tyrosine <=> L-Tyrosine + Oleate
  64184, rxn55624; Rhea 64184, 64185, 64186, 64187
H2O + H+ + an N-(fatty acyl)-L-tyrosine <=> Carboxylic acid + L-Tyrosine
  64188, rxn55625; Rhea 64188, 64189, 64190, 64191
H2O + N-(9Z-octadecenoyl)-L-lysine <=> L-Lysine + Oleate
  64192, rxn55626; dG'0 -0.8 +/- 0.6 kcal/mol (eQuilibrator); Rhea 64192, 64193, 64194, 64195
H2O + H+ + an N-(fatty acyl)-L-lysine <=> L-Lysine + Carboxylic acid
  64196, rxn55627; Rhea 64196, 64197, 64198, 64199
H2O + H+ + an N-(fatty acyl)-L-leucine <=> Carboxylic acid + L-Leucine
  64200, rxn55628; Rhea 64200, 64201, 64202, 64203
Arachidonyl-CoA + 1-(10Z-heptadecenoyl)-sn-glycero-3-phosphoethanolamine <=> CoA + 1-(10Z-heptadecenoyl)-2-(5Z,8Z,11Z,14Z-eicosatetraenoyl)-sn-glycero-3-phosphoethanolamine
  64204, rxn55629; dG'0 -0.3 +/- 0.6 kcal/mol (eQuilibrator); Rhea 64204, 64205, 64206, 64207
H2O + H+ + N-Acyl-L-glutamine <=> Carboxylic acid + L-Glutamine
  64208, rxn55630; Rhea 64208, 64209, 64210, 64211
H2O + H+ + an N-(fatty acyl)-L-isoleucine <=> Carboxylic acid + L-Isoleucine
  64212, rxn55631; Rhea 64212, 64213, 64214, 64215
H+ + 2-carboxy-L-threo-pentonate => CO2 + D-Xylonate
  64216, rxn55632; MetaCyc RXN-21401; Rhea 64216, 64217, 64218, 64219
H2O + N-(5Z,8Z,11Z,14Z)-eicosatetraenoyl-taurine <=> Arachidonate + Taurine
  64220, rxn55633; dG'0 -1.1 +/- 0.6 kcal/mol (eQuilibrator); Rhea 64220, 64221, 64222, 64223
O2 + Donor-H2 + uridine(34) in tRNA <=> H2O + Sulfur-Acceptors + 5-hydroxyuridine(34) in tRNA
  64224, rxn55634; Rhea 64224, 64225, 64226, 64227; not balanced as written (CPDFORMERROR)
Linoleoyl-CoA + 1-(10Z-heptadecenoyl)-sn-glycero-3-phosphoethanolamine <=> CoA + 1-(10Z-heptadecenoyl)-2-(9Z,12Z-octadecadienoyl)-sn-glycero-3-phosphoethanolamine
  64228, rxn55635; dG'0 -0.3 +/- 0.6 kcal/mol (eQuilibrator); Rhea 64228, 64229, 64230, 64231
8 H+ + 8 Malonyl-CoA + ACP <=> 2 H2O + 8 CoA + 8 CO2 + atrochrysone carboxyl-[ACP]
  64232, rxn55636; Rhea 64232, 64233, 64234, 64235; not balanced as written (CPDFORMERROR)
H2O + atrochrysone carboxyl-[ACP] <=> H+ + ACP + atrochrysone carboxylate
  64236, rxn55637; Rhea 64236, 64237, 64238, 64239; not balanced as written (CPDFORMERROR)
Glycine + Octanoyl-CoA <=> CoA + H+ + N-octanoylglycine
  64240, rxn55638; dG'0 -5.8 +/- 0.7 kcal/mol (eQuilibrator); Rhea 64240, 64241, 64242, 64243
Glycine + C26-CoA <=> CoA + H+ + N-Acylglycine
  64244, rxn55639; Rhea 64244, 64245, 64246, 64247
Glycine + Decanoyl-CoA <=> CoA + H+ + N-decanoylglycine
  64248, rxn55640; dG'0 -4.5 +/- 0.7 kcal/mol (eQuilibrator); Rhea 64248, 64249, 64250, 64251
Glycine + Myristoyl-CoA <=> CoA + H+ + N-tetradecanoylglycine
  64252, rxn55641; dG'0 -4.5 +/- 0.7 kcal/mol (eQuilibrator); Rhea 64252, 64253, 64254, 64255
Glycine + Lauroyl-CoA <=> CoA + H+ + N-dodecanoylglycine
  64256, rxn55642; dG'0 -4.5 +/- 0.7 kcal/mol (eQuilibrator); Rhea 64256, 64257, 64258, 64259
Glycine + Linoleoyl-CoA <=> CoA + H+ + N-(9Z,12Z-octadecadienoyl)-glycine
  64260, rxn55643; dG'0 -5.8 +/- 0.7 kcal/mol (eQuilibrator); Rhea 64260, 64261, 64262, 64263
H+ + atrochrysone carboxylate => CO2 + atrochrysone
  64264, rxn55644; MetaCyc RXN-21591; Rhea 64264, 64265, 64266, 64267
Pyruvate + Benzylamine <=> L-Alanine + Benzaldehyde
  64272, rxn55645; dG'0 -0.1 +/- 0.5 kcal/mol (eQuilibrator); Rhea 64272, 64273, 64274, 64275
O2 + Chrysarobin => H2O + Chrysophanol
  64276, rxn55646; Rhea 64276, 64277, 64278, 64279
Pyruvate + (1S)-1-phenylethanamine <=> L-Alanine + Acetophenone
  64280, rxn55647; dG'0 -1.3 +/- 0.5 kcal/mol (eQuilibrator); Rhea 64280, 64281, 64282, 64283
Pyruvate + Phenethylamine <=> L-Alanine + alpha-Tolualdehyde
  64284, rxn55648; dG'0 0.3 +/- 0.5 kcal/mol (eQuilibrator); Rhea 64284, 64285, 64286, 64287
O2 + 2 nataloe emodin + reduced [NADPH--hemoprotein reductase] <=> 2 H2O + H+ + cladofulvin + oxidized [NADPH--hemoprotein reductase]
  64288, rxn55649; Rhea 64288, 64289, 64290, 64291; not balanced as written (CPDFORMERROR)
NADP + (3R)-3,8,9,10-tetrahydroxy-6-methyl-1,2,3,4-tetrahydroanthracen-1-one => NADPH + H+ + 3,8,9,10-tetrahydroxy-6-methyl-1,4-dihydroanthracen-1-one
  64292, rxn55650; MetaCyc RXN-21587; Rhea 64292, 64293, 64294, 64295
NADPH + 2 H+ + (4S,8R)-2,13,16,20-tetrahydroxy-7,9-dioxapentacyclo[10.8.0.0(3,10).0(4,8).0(14,19)]icosa-1(12),2,5,10,13,16,19-heptaen-18-one <=> NADP + (4S,8R,16R)-2,13,16,20-tetrahydroxy-7,9-dioxapentacyclo[10.8.0.0(3,10).0(4,8).0(14,19)]icosa-1(12),2,5,10,13,19-hexaen-18-one
  64296, rxn55651; MetaCyc RXN-21576; Rhea 64296, 64297, 64298, 64299
Pyruvate + 3-phenylpropylamine <=> L-Alanine + 3-phenylpropanal
  64300, rxn55652; dG'0 0.3 +/- 0.5 kcal/mol (eQuilibrator); Rhea 64300, 64301, 64302, 64303
Pyruvate + 1-phenylpropylamine <=> L-Alanine + 1-phenylpropan-1-one
  64304, rxn55653; dG'0 -1.3 +/- 0.5 kcal/mol (eQuilibrator); Rhea 64304, 64305, 64306, 64307
Pyruvate + 3-aminobutanoic acid <=> L-Alanine + Acetoacetate
  64308, rxn55654; dG'0 -6.8 +/- 0.7 kcal/mol (eQuilibrator); Rhea 64308, 64309, 64310, 64311
2 O2 + H+ + 2 Cl- + Sulochrin + 2 FADH2 => 4 H2O + 2 FAD + dihydrogeodin
  64312, rxn55655; MetaCyc RXN-13552; Rhea 64312, 64313, 64314, 64315
O2 + 2 H+ + 2 dihydrogeodin => 2 H2O + 2 estin
  64316, rxn55656; MetaCyc RXN-13553; Rhea 64316, 64317, 64318, 64319
Cholesterol + 16:1-delta9-CoA <=> CoA + cholesteryl (9Z)-hexadecenoate
  64320, rxn55657; dG'0 0.2 +/- 0.6 kcal/mol (eQuilibrator); Rhea 64320, 64321, 64322, 64323
Cholesterol + (Z)-11-octadecenoic acyl-CoA <=> CoA + cholesteryl (11Z)-octadecenoate
  64324, rxn55658; dG'0 0.2 +/- 0.6 kcal/mol (eQuilibrator); Rhea 64324, 64325, 64326, 64327
Cholesterol + (7Z)-octadecenoyl-CoA <=> CoA + cholesteryl (7Z)-octadecenoate
  64328, rxn55659; dG'0 0.2 +/- 0.6 kcal/mol (eQuilibrator); Rhea 64328, 64329, 64330, 64331
ATP + CoA + Niacin <=> PPi + AMP + nicotinyl-CoA
  64332, rxn55660; Rhea 64332, 64333, 64334, 64335
H+ + 2 Malonyl-CoA + nicotinyl-CoA => 3 CoA + 2 CO2 + 4-hydroxy-6-(pyridin-3-yl)-2H-pyran-2-one
  64336, rxn55661; Rhea 64336, 64337, 64338, 64339
Farnesyldiphosphate + 4-hydroxy-6-(pyridin-3-yl)-2H-pyran-2-one => PPi + 4-hydroxy-3-[(2E,6E)-farnesyl]-6-(pyridin-3-yl)-2H-pyran-2-one
  64340, rxn55662; Rhea 64340, 64341, 64342, 64343
NADPH + O2 + H+ + 4-hydroxy-3-[(2E,6E)-farnesyl]-6-(pyridin-3-yl)-2H-pyran-2-one => H2O + NADP + 2-oxo-3-[(8S)-epoxy-(2E,6E)-farnesyl]-6-(pyridin-3-yl)-2H-pyran-4-olate
  64344, rxn55663; Rhea 64344, 64345, 64346, 64347
H+ + 2-oxo-3-[(8S)-epoxy-(2E,6E)-farnesyl]-6-(pyridin-3-yl)-2H-pyran-4-olate => deacetylpyripyropene E
  64348, rxn55664; Rhea 64348, 64349, 64350, 64351
3 H+ + 3 Malonyl-CoA + Hexanoyl-CoA => 4 CoA + 3 CO2 + 2,4,6-trihydroxyphenylhexan-1-one
  64352, rxn55665; Rhea 64352, 64353, 64354, 64355
O2 + H+ + Cl- + FADH2 + 2,4,6-trihydroxyphenylhexan-1-one => 2 H2O + FAD + (3-chloro-2,4,6-trihydroxyphenyl)hexan-1-one
  64356, rxn55666; Rhea 64356, 64357, 64358, 64359
O2 + Cl- + FADH2 + (3-chloro-2,4,6-trihydroxyphenyl)hexan-1-one => 2 H2O + FAD + (3,5-dichloro-2,4,6-trihydroxyphenyl)hexan-1-one
  64360, rxn55667; Rhea 64360, 64361, 64362, 64363
PGG2 => (15S)-15-hydroperoxy-prostaglandin E2
  64364, rxn55668; Rhea 64364, 64365, 64366, 64367
8 Sulfur-Acceptors + 2,3-Bis-(O-phytanyl)-sn-glycerol 1-phosphate <=> 16 H+ + 2,3-Bis-O-(geranylgeranyl)glycerol 1-phosphate + 8 Donor-H2
  64368, rxn55669; Rhea 64368, 64369, 64370, 64371; not balanced as written (CI:16)
H2O + beta-D-GalNAc-(1->4)-alpha-L-IdoA-(1->3)-beta-D-GalNAc-4-sulfate-(1->4)-alpha-L-IdoA-(1->3)-D-GalNAc-4-sulfate => N-acetyl-D-galactosamine + alpha-L-IdoA-(1->3)-beta-D-GalNAc-4-sulfate-(1->4)-alpha-L-IdoA-(1->3)-D-GalNAc-4-sulfate
  64372, rxn55670; dG'0 -3.1 +/- 0.5 kcal/mol (eQuilibrator); Rhea 64372, 64373, 64374, 64375
8 Sulfur-Acceptors + CPD-17768 <=> 16 H+ + 8 Donor-H2 + CPD-17767
  64376, rxn55671; Rhea 64376, 64377, 64378, 64379; not balanced as written (CI:16)
Phytyl diphosphate + 3 Sulfur-Acceptors <=> 6 H+ + Geranylgeranyl diphosphate + 3 Donor-H2
  64380, rxn55672; Rhea 64380, 64381, 64382, 64383; not balanced as written (CI:6)
H2O + N-acetyl-beta-D-6-sulfogalactosaminyl-(1->4)-alpha-L-iduronyl-(1->3)-N-acetyl-D-6-sulfogalactosamine <=> N-Acetyl-D-galactosamine 6-sulfate + alpha-L-iduronyl-(1->3)-N-acetyl-D-6-sulfogalactosamine
  64384, rxn55673; dG'0 -2.3 +/- 0.5 kcal/mol (eQuilibrator); Rhea 64384, 64385, 64386, 64387
4 Sulfur-Acceptors + sn-3-O-phytanylglycerol 1-phosphate <=> 8 H+ + sn-3-O-(Geranylgeranyl)glycerol 1-phosphate + 4 Donor-H2
  64388, rxn55674; Rhea 64388, 64389, 64390, 64391; not balanced as written (CI:8)
NADP + D-xylofuranose <=> NADPH + H+ + D-Xylono-1,4-lactone
  64416, rxn55679; dG'0 -1.0 +/- 1.5 kcal/mol (dGPredictor); Rhea 64416, 64417, 64418, 64419
2 S-Adenosyl-L-methionine + L-lysyl(9)-[histone H3] <=> 2 S-Adenosyl-homocysteine + 2 H+ + N(6),N(6)-dimethyl-L-lysyl(9)-[histone H3]
  64444, rxn55686; Rhea 64444, 64445, 64446, 64447; not balanced as written (CPDFORMERROR)
2 S-Adenosyl-L-methionine + L-lysyl(4)-[histone H3] <=> 2 S-Adenosyl-homocysteine + 2 H+ + N(6),N(6)-dimethyl-L-lysyl(4)-[histone H3]
  64448, rxn55687; Rhea 64448, 64449, 64450, 64451; not balanced as written (CPDFORMERROR)
2 S-Adenosyl-L-methionine + L-lysyl(27)-[histone H3] <=> 2 S-Adenosyl-homocysteine + 2 H+ + N(6),N(6)-dimethyl-L-lysyl(27)-[histone H3]
  64452, rxn55688; Rhea 64452, 64453, 64454, 64455; not balanced as written (CPDFORMERROR)
3 S-Adenosyl-L-methionine + L-lysyl(20)-[histone H4] <=> 3 S-Adenosyl-homocysteine + 3 H+ + N(6),N(6),N(6)-trimethyl-L-lysyl(20)-[histone H4]
  64456, rxn55689; Rhea 64456, 64457, 64458, 64459; not balanced as written (CPDFORMERROR)
Acetylphosphate + L-lysyl-[protein] <=> Phosphate + H+ + N(6)-acetyl-L-lysyl-[protein]
  64460, rxn55690; Rhea 64460, 64461, 64462, 64463; not balanced as written (CPDFORMERROR)
2 O2 + L-tyrosyl-[protein] <=> H2O2 + H+ + L-topaquinyl-[protein]
  64464, rxn55691; Rhea 64464, 64465, 64466, 64467; not balanced as written (CPDFORMERROR)
NADP + 2-hydroxy-4-methylthiobutanoate <=> NADPH + H+ + 4-methylthio 2-oxobutyrate
  64468, rxn55692; dG'0 6.4 +/- 0.3 kcal/mol (eQuilibrator); MetaCyc RXN-9753; Rhea 64468, 64469, 64470, 64471
S-Adenosyl-L-methionine + 2-hydroxy-4-methylthiobutanoate <=> S-Adenosyl-homocysteine + 4-dimethylsulfonio-2-hydroxybutyrate
  64472, rxn55693; dG'0 0.8 +/- 0.6 kcal/mol (eQuilibrator); MetaCyc RXN-9754; Rhea 64472, 64473, 64474, 64475
4-[(2E,7S,8E,10E,13R,14R,16E,18E)-14-ethyl-7,13-dihydroxy-2,16,18-trimethylicosa-2,8,10,16,18-pentaenoyl]-2-methylidene-5-oxo-2,5-dihydro-1H-pyrrol-3-olate => 4-[(1R,2R,4aS,5S,8aR)-2-[(2R,3R,5E,7E)-3-ethyl-2-hydroxy-5,7-dimethylnona-5,7-dien-1-yl]-5-hydroxy-1-methyl-1,2,4a,5,6,7,8,8a-octahydronaphthalene-1-carbonyl]-2-methylidene-5-oxo-2,5-dihydro-1H-pyrrol-3-olate
  64476, rxn55694; Rhea 64476, 64477, 64478, 64479
4-[(1R,2R,4aS,5S,8aR)-2-[(2R,3R,5E,7E)-3-ethyl-2-hydroxy-5,7-dimethylnona-5,7-dien-1-yl]-5-hydroxy-1-methyl-1,2,4a,5,6,7,8,8a-octahydronaphthalene-1-carbonyl]-2-methylidene-5-oxo-2,5-dihydro-1H-pyrrol-3-olate <=> (1S,3R,6R,8R,9R,11R,14S,15S,19R,20R)-8-ethyl-9,15-dihydroxy-3,4,6,20-tetramethyl-21,23-dioxo-24-azapentacyclo[20.2.1.0(1,6).0(11,20).0(14,19)]pentacosa-4,12,22(25)-trien-25-olate
  64480, rxn55695; Rhea 64480, 64481, 64482, 64483
Acetyl-CoA + 6 H+ + 6 Malonyl-CoA + ACP <=> 7 CoA + 6 CO2 + 3,5,7,9,11,13-hexaoxotetradecanoyl-[ACP]
  64484, rxn55696; Rhea 64484, 64485, 64486, 64487; not balanced as written (CPDFORMERROR)
Acetyl-CoA + 5 H+ + 5 Malonyl-CoA + ACP <=> 6 CoA + 5 CO2 + 3,5,7,9,11-pentaoxododecanoyl-[ACP]
  64488, rxn55697; Rhea 64488, 64489, 64490, 64491; not balanced as written (CPDFORMERROR)
3,5,7,9,11,13-hexaoxotetradecanoyl-[ACP] <=> H2O + ACP + dehydrocitreoisocoumarin
  64492, rxn55698; Rhea 64492, 64493, 64494, 64495; not balanced as written (CPDFORMERROR)
3,5,7,9,11-pentaoxododecanoyl-[ACP] <=> H2O + ACP + 6,8-dihydroxy-3-(2-oxopropyl)-isocoumarin
  64496, rxn55699; Rhea 64496, 64497, 64498, 64499; not balanced as written (CPDFORMERROR)
S-Adenosyl-L-methionine + Acetyl-CoA + H+ + 3 Malonyl-CoA => 4 CoA + 3 CO2 + S-Adenosyl-homocysteine + 3-methylorsellinate
  64500, rxn55700; MetaCyc RXN-22745; Rhea 64500, 64501, 64502, 64503
2 S-Adenosyl-L-methionine + 3 H+ + 3 Malonyl-CoA + Propionyl-CoA + Donor-H2 <=> H2O + 4 CoA + 3 CO2 + 2 S-Adenosyl-homocysteine + Sulfur-Acceptors + 2-ethyl-4,6-dihydroxy-3,5-dimethylbenzaldehyde
  64504, rxn55701; Rhea 64504, 64505, 64506, 64507; not balanced as written (CI:-2)
S-Adenosyl-L-methionine + Acetyl-CoA + 5 H+ + 4 Malonyl-CoA + Donor-H2 <=> H2O + 5 CoA + 4 CO2 + S-Adenosyl-homocysteine + Sulfur-Acceptors + 2,4-dihydroxy-3-methyl-6-(2-oxopropyl)benzaldehyde
  64508, rxn55702; Rhea 64508, 64509, 64510, 64511; not balanced as written (CI:-2)
S-Adenosyl-L-methionine + 3 H+ + 4 Malonyl-CoA + Donor-H2 + (3E,5E,7S)-5,7-dimethyl-2-oxonona-3,5-dienyl-[ACP] <=> H2O + 4 CoA + 4 CO2 + S-Adenosyl-homocysteine + ACP + Sulfur-Acceptors + 6-[(3E,5E,7S)-5,7-dimethyl-2-oxonona-3,5-dienyl]-2,4-dihydroxy-3-methylbenzaldehyde
  64512, rxn55703; Rhea 64512, 64513, 64514, 64515; not balanced as written (CPDFORMERROR)
NAD + Isethionate <=> NADH + H+ + Sulfoacetaldehyde
  64516, rxn55704; dG'0 6.9 +/- 0.3 kcal/mol (eQuilibrator); MetaCyc RXN-20701; Rhea 64516, 64517, 64518, 64519
Acetyl-CoA + 5 H+ + 3 Malonyl-CoA + Donor-H2 <=> H2O + 4 CoA + 3 CO2 + Sulfur-Acceptors + orsellinaldehyde
  64520, rxn55705; Rhea 64520, 64521, 64522, 64523; not balanced as written (CI:-2)
3 H+ + 4 Malonyl-CoA + Donor-H2 + (2E,4E,6E)-octa-2,4,6-trienyl-[ACP] <=> H2O + 4 CoA + 4 CO2 + ACP + Sulfur-Acceptors + 2,4-dihydroxy-6-[(3E,5E,7E)-2-oxonona-3,5,7-trienyl]benzaldehyde
  64524, rxn55706; Rhea 64524, 64525, 64526, 64527; not balanced as written (CPDFORMERROR)
S-Adenosyl-L-methionine + 5 H+ + 4 Malonyl-CoA + Decanoyl-ACP + Donor-H2 <=> H2O + 4 CoA + 4 CO2 + S-Adenosyl-homocysteine + ACP + Sulfur-Acceptors + 2,4-dihydroxy-3-methyl-6-(2-oxoundecyl)benzaldehyde
  64528, rxn55707; Rhea 64528, 64529, 64530, 64531; not balanced as written (CI:-2)
O2 + 2 H+ + an N-(1,2 saturated very-long-chain fatty acyl)-(R)-4-hydroxysphingoid base + 2 Fe(II)-[cytochrome b5] <=> H2O + an N-(2R-hydroxy-very-long-chain fatty acyl)-(R)-4-hydroxysphingoid base + 2 Fe(III)-[cytochrome b5]
  64532, rxn55708; Rhea 64532, 64533, 64534, 64535; not balanced as written (CPDFORMERROR)
L-1-phosphatidyl-inositols + an N-(2R-hydroxy-very-long-chain fatty acyl)-(R)-4-hydroxysphingoid base <=> a 1D-myo-inositol-1-phospho-N-[(R)-2-hydroxy-very-long-chain fatty acyl]-(R)-4-hydroxysphingoid base + a 1,2-diacyl-sn-glycerol
  64536, rxn55709; Rhea 64536, 64537, 64538, 64539
L-1-phosphatidyl-inositols + an alpha-D-mannosyl-(1<->6)-1D-myo-inositol-1-phospho-N-[(R)-2-hydroxy-very-long-chain fatty acyl]-(R)-4-hydroxysphingoid base <=> an alpha-D-mannosyl-6-(1D-myo-inositol phospho)-(1<->6)-1D-myo-inositol-1-phospho-N-[(R)-2-hydroxy-very-long-chain fatty acyl]-(R)-4-hydroxysphingoid base + a 1,2-diacyl-sn-glycerol
  64540, rxn55710; Rhea 64540, 64541, 64542, 64543
ATP + 2 S-Adenosyl-L-methionine + Acetyl-CoA + 4 H+ + L-Tyrosine + 7 Malonyl-CoA + ACP + 8 Donor-H2 <=> 6 H2O + 8 CoA + 7 CO2 + PPi + AMP + 2 S-Adenosyl-homocysteine + 8 Sulfur-Acceptors + N-[(4E,6E,10S,12Z,14E)-6,10-dimethyl-3-oxohexadeca-4,6,12,14-tetraenoyl]-L-tyrosyl-[ACP]
  64544, rxn55711; Rhea 64544, 64545, 64546, 64547; not balanced as written (CPDFORMERROR)
N-[(4E,6E,10S,12Z,14E)-6,10-dimethyl-3-oxohexadeca-4,6,12,14-tetraenoyl]-L-tyrosyl-[ACP] <=> H+ + ACP + (3E,5S)-3-[(2E,4E,8S,10E,12Z)-1-hydroxy-4,8-dimethyltetradeca-2,4,10,12-tetraen-1-ylidene]-5-[(4-hydroxyphenyl)methyl]pyrrolidine-2,4-dione
  64548, rxn55712; Rhea 64548, 64549, 64550, 64551; not balanced as written (CPDFORMERROR)
O2 + (3E,5S)-3-[(2E,4E,8S,10E,12Z)-1-hydroxy-4,8-dimethyltetradeca-2,4,10,12-tetraen-1-ylidene]-5-[(4-hydroxyphenyl)methyl]pyrrolidine-2,4-dione + reduced [NADPH--hemoprotein reductase] <=> 2 H2O + 3-[(2E,4E,8S,10E,12Z)-4,8-dimethyltetradeca-2,4,10,12-tetraenoyl]-4-hydroxy-5-(4-hydroxyphenyl)-1,2-dihydropyridin-2-one + oxidized [NADPH--hemoprotein reductase]
  64552, rxn55713; Rhea 64552, 64553, 64554, 64555; not balanced as written (CPDFORMERROR)
3-[(2E,4E,8S,10E,12Z)-4,8-dimethyltetradeca-2,4,10,12-tetraenoyl]-4-hydroxy-5-(4-hydroxyphenyl)-1,2-dihydropyridin-2-one => 8-epi-ilicicolin H
  64556, rxn55714; Rhea 64556, 64557, 64558, 64559
NAD + 1-methyl-1-propanol <=> NADH + H+ + MEK
  64560, rxn55715; dG'0 6.4 +/- 0.3 kcal/mol (eQuilibrator); Rhea 64560, 64561, 64562, 64563
8-epi-ilicicolin H <=> ilicicolin H
  64564, rxn55716; dG'0 0.0 +/- 0.0 kcal/mol (eQuilibrator); Rhea 64564, 64565, 64566, 64567
3-[(2E,4E,8S,10E,12Z)-4,8-dimethyltetradeca-2,4,10,12-tetraenoyl]-4-hydroxy-5-(4-hydroxyphenyl)-1,2-dihydropyridin-2-one => ilicicolin H
  64568, rxn55717; Rhea 64568, 64569, 64570, 64571
NADPH + 2 Fe(III)-[cytochrome b5] <=> NADP + H+ + 2 Fe(II)-[cytochrome b5]
  64576, rxn55718; Rhea 64576, 64577, 64578, 64579; not balanced as written (CPDFORMERROR)
Isopentenyldiphosphate + (2Z,6Z)-Farnesyl diphosphate => PPi + (2Z,6Z,10Z)-tetraprenyl diphosphate
  64580, rxn55719; MetaCyc RXN-21772; Rhea 64580, 64581, 64582, 64583
L-1-phosphatidyl-inositols + an N-(2-hydroxy-very-long-chain fatty acyl)-(R)-4-hydroxysphingoid base <=> an inositol-1-phospho-N-(2-hydroxy-very-long-chain fatty acyl)-4R-hydroxysphingoid base + a 1,2-diacyl-sn-glycerol
  64592, rxn55721; Rhea 64592, 64593, 64594, 64595
GDP-mannose + a 1D-myo-inositol-1-phospho-N-[(R)-2-hydroxy-very-long-chain fatty acyl]-(R)-4-hydroxysphingoid base <=> GDP + an alpha-D-mannosyl-(1<->6)-1D-myo-inositol-1-phospho-N-[(R)-2-hydroxy-very-long-chain fatty acyl]-(R)-4-hydroxysphingoid base
  64596, rxn55722; Rhea 64596, 64597, 64598, 64599
L-1-phosphatidyl-inositols + an alpha-D-mannosyl-(1<->6)-1D-myo-inositol-1-phospho-N-(2-hydroxy-very-long-chain fatty acyl)-(R)-4-hydroxysphingoid base <=> an alpha-D-mannosyl-6-(1D-myo-inositol phospho)-(1<->6)-1D-myo-inositol-1-phospho-N-(2-hydroxy-very-long-chain fatty acyl)-(R)-4-hydroxysphingoid base + a 1,2-diacyl-sn-glycerol
  64600, rxn55723; Rhea 64600, 64601, 64602, 64603
UTP + L-seryl-[protein] <=> PPi + uridylyl-L-seryl-[protein]
  64604, rxn55724; Rhea 64604, 64605, 64606, 64607; not balanced as written (CPDFORMERROR)
UTP + L-threonyl-[protein] <=> PPi + uridylyl-L-threonyl-[protein]
  64608, rxn55725; Rhea 64608, 64609, 64610, 64611; not balanced as written (CPDFORMERROR)
Acetyl-CoA + Sinapyl alcohol <=> CoA + (E)-sinapoyl actetate
  64620, rxn55726; dG'0 0.1 +/- 0.6 kcal/mol (eQuilibrator); Rhea 64620, 64621, 64622, 64623
Acetyl-CoA + 1-Octanol <=> CoA + octyl acetate
  64628, rxn55727; dG'0 0.3 +/- 0.6 kcal/mol (eQuilibrator); Rhea 64628, 64629, 64630, 64631
H2O + N-acetyl-alpha-neuraminosyl-(2->3)-beta-D-galactosyl-(1->4)-D-glucose => LACT + Neu5Ac
  64640, rxn55728; Rhea 64640, 64641, 64642, 64643
ATP + Carboxylic acid + holo-[(phenol)carboxyphthiodiolenone synthase] <=> PPi + AMP + a long-chain fatty acyl-[(phenol)carboxyphthiodiolenone synthase]
  64660, rxn55729; Rhea 64660, 64661, 64662, 64663; not balanced as written (CPDFORMERROR)
5'-Acylphosphoadenosine + holo-[(phenol)carboxyphthiodiolenone synthase] <=> AMP + H+ + a long-chain fatty acyl-[(phenol)carboxyphthiodiolenone synthase]
  64664, rxn55730; Rhea 64664, 64665, 64666, 64667; not balanced as written (CPDFORMERROR)
O2 + Docosahexaenoic acid => (7S)-hydroperoxy-(4Z,8E,10Z,13Z,16Z,19Z)-docosahexaenoate
  64668, rxn55731; MetaCyc RXN-23007; Rhea 64668, 64669, 64670, 64671
n-Butanol + 2-(methylsulfanyl)acetyl-CoA <=> CoA + butyl 2-(methylsulfanyl)acetate
  64672, rxn55732; Rhea 64672, 64673, 64674, 64675
n-Butanol + 3-S-methylthiopropionyl-CoA <=> CoA + butyl 3-(methylsulfanyl)propanoate
  64676, rxn55733; Rhea 64676, 64677, 64678, 64679
Ethanol + Benzoyl-CoA <=> CoA + ethyl benzoate
  64680, rxn55734; dG'0 -1.5 +/- 0.7 kcal/mol (eQuilibrator); Rhea 64680, 64681, 64682, 64683
UDP-glucose + L-threonyl-[protein] <=> UDP + H+ + 3-O-(alpha-D-glucosyl)-L-threonyl-[protein]
  64684, rxn55735; Rhea 64684, 64685, 64686, 64687; not balanced as written (CPDFORMERROR)
UDP-N-acetylglucosamine + L-threonyl-[protein] <=> UDP + H+ + 3-O-(N-acetyl-alpha-D-glucosaminyl)-L-threonyl-[protein]
  64688, rxn55736; Rhea 64688, 64689, 64690, 64691; not balanced as written (CPDFORMERROR)
NAD + 1-Phenylethanol <=> NADH + H+ + Acetophenone
  64700, rxn55737; dG'0 6.4 +/- 0.3 kcal/mol (eQuilibrator); Rhea 64700, 64701, 64702, 64703
NAD + diphenylmethanol <=> NADH + H+ + Benzophenone
  64704, rxn55738; dG'0 6.4 +/- 0.3 kcal/mol (eQuilibrator); Rhea 64704, 64705, 64706, 64707
O2 + (7S)-hydroperoxy-(4Z,8E,10Z,13Z,16Z,19Z)-docosahexaenoate => (7S,14S)-dihydroperoxy-(4Z,8E,10Z,12E,16Z,19Z)-docosahexaenoate
  64724, rxn55739; Rhea 64724, 64725, 64726, 64727
O2 + (7S)-hydroperoxy-(4Z,8E,10Z,13Z,16Z,19Z)-docosahexaenoate => (7S,17S)-dihydroperoxy-(4Z,8E,10Z,13Z,15E,19Z)-docosahexaenoate
  64728, rxn55740; Rhea 64728, 64729, 64730, 64731
O2 + Docosahexaenoic acid => (11S)-hydroperoxy-(4Z,7Z,9E,13Z,16Z,19Z)-docosahexaenoate
  64732, rxn55741; Rhea 64732, 64733, 64734, 64735
NADPH + H+ + 4-hydroxy-2-nonenal => NADP + 4-hydroxynonanal
  64736, rxn55742; dG'0 -15.5 +/- 0.4 kcal/mol (eQuilibrator); Rhea 64736, 64737, 64738, 64739
NADP + L-Lysine <=> NADPH + NH3 + 2 H+ + delta1-Piperideine-6-L-carboxylate
  64792, rxn55743; Rhea 64792, 64793, 64794, 64795
H2O + NADP + L-Lysine <=> NADPH + NH3 + H+ + Allysine
  64796, rxn55744; dG'0 9.5 +/- 0.6 kcal/mol (eQuilibrator); Rhea 64796, 64797, 64798, 64799
NAD + 2-aminoethylcysteine => NADH + NH3 + 2 H+ + (4S)-5,6-dihydro-4H-1,3-thiazine-4-carboxylate
  64800, rxn55745; Rhea 64800, 64801, 64802, 64803
Acetyl-CoA + 2-aminoethylcysteine <=> CoA + H+ + S-(2-acetamidoethyl)-L-cysteine
  64804, rxn55746; dG'0 -5.2 +/- 0.5 kcal/mol (eQuilibrator); Rhea 64804, 64805, 64806, 64807
Acetyl-CoA + O-(2-aminoethyl)-L-serine <=> CoA + H+ + O-(2-acetamidoethyl)-L-serine
  64808, rxn55747; dG'0 -3.9 +/- 0.6 kcal/mol (eQuilibrator); Rhea 64808, 64809, 64810, 64811
Acetyl-CoA + S-(2-aminoethyl)-homocysteine <=> CoA + H+ + S-(2-acetamidoethyl)-homocysteine
  64812, rxn55748; dG'0 -3.9 +/- 0.6 kcal/mol (eQuilibrator); Rhea 64812, 64813, 64814, 64815
H2O + alpha-Naphthylacetamide => NH3 + 1-Naphthylacetic acid
  64824, rxn55749; dG'0 -3.3 +/- 0.6 kcal/mol (eQuilibrator); Rhea 64824, 64825, 64826, 64827
Acetyl-CoA + 3-Hydroxybenzyl alcohol <=> CoA + 3-hydroxy-benzyl acetate
  64828, rxn55750; dG'0 -1.6 +/- 0.6 kcal/mol (eQuilibrator); Rhea 64828, 64829, 64830, 64831
Benzoyl-CoA + 3-Hydroxybenzyl alcohol <=> CoA + 3-hydroxy-benzyl benzoate
  64832, rxn55751; dG'0 -3.1 +/- 0.7 kcal/mol (eQuilibrator); Rhea 64832, 64833, 64834, 64835
Benzoyl-CoA + Geraniol <=> CoA + (2E)-geranyl benzoate
  64844, rxn55752; dG'0 -1.3 +/- 0.6 kcal/mol (eQuilibrator); Rhea 64844, 64845, 64846, 64847
Benzoyl-CoA + 3-Hexenol <=> CoA + (3Z)-hex-3-en-1-yl benzoate
  64848, rxn55753; dG'0 -1.0 +/- 0.7 kcal/mol (eQuilibrator); Rhea 64848, 64849, 64850, 64851
Benzoyl-CoA + 1-Octanol <=> CoA + octyl benzoate
  64852, rxn55754; dG'0 -1.2 +/- 0.7 kcal/mol (eQuilibrator); Rhea 64852, 64853, 64854, 64855
S-Adenosyl-L-methionine + (E)-5-hydroxyferuloyl-CoA <=> S-Adenosyl-homocysteine + H+ + Sinapoyl-CoA
  64860, rxn55755; Rhea 64860, 64861, 64862, 64863
NADPH + H+ + UMP + 5-10-Methylenetetrahydrofolate => NADP + Tetrahydrofolate + 5-methyl-UMP
  64884, rxn55756; Rhea 64884, 64885, 64886, 64887
ACP + tetradecanoyl-AMP <=> AMP + H+ + Myristoyl-ACP
  64892, rxn55757; Rhea 64892, 64893, 64894, 64895
2 H2O + Deoxynucleoside triphosphate <=> 2 Phosphate + 3 H+ + Deoxyribonucleotide
  64912, rxn55758; Rhea 64912, 64913, 64914, 64915
H2O + Deoxynucleoside triphosphate <=> Phosphate + H+ + 2'-Deoxyribonucleoside diphosphate
  64916, rxn55759; Rhea 64916, 64917, 64918, 64919
H2O + 2'-Deoxyribonucleoside diphosphate <=> Phosphate + 2 H+ + Deoxyribonucleotide
  64920, rxn55760; Rhea 64920, 64921, 64922, 64923
2 H2O + 8-Oxo-dGTP => 2 Phosphate + H+ + 8-Oxo-dGMP
  64976, rxn55761; MetaCyc RXN-14205; Rhea 64976, 64977, 64978, 64979
O2 + 20-HETE + reduced [NADPH--hemoprotein reductase] <=> H2O + H+ + 20-hydroxy-8,9-epoxy-(5Z,11Z,14Z)-eicosatrienoate + oxidized [NADPH--hemoprotein reductase]
  64980, rxn55762; Rhea 64980, 64981, 64982, 64983; not balanced as written (CPDFORMERROR)
O2 + Arachidonate + reduced [NADPH--hemoprotein reductase] <=> H2O + H+ + 8,9-EET + oxidized [NADPH--hemoprotein reductase]
  64984, rxn55763; Rhea 64984, 64985, 64986, 64987; not balanced as written (CPDFORMERROR)
H2O + Acetyl-CoA => Adenosine 3-5-bisphosphate + 2 H+ + S-Acetylphosphopantetheine
  64992, rxn55764; Rhea 64992, 64993, 64994, 64995
ATP + H+ + octanoate <=> PPi + octanoyl-AMP
  64996, rxn55765; Rhea 64996, 64997, 64998, 64999
ACP + octanoyl-AMP <=> AMP + H+ + Octanoyl-ACP
  65000, rxn55766; Rhea 65000, 65001, 65002, 65003
ATP + H+ + Decanoate <=> PPi + decanoyl-AMP
  65008, rxn55767; Rhea 65008, 65009, 65010, 65011
ACP + decanoyl-AMP <=> AMP + H+ + Decanoyl-ACP
  65012, rxn55768; Rhea 65012, 65013, 65014, 65015
H2O + Daconil <=> 2 H+ + Cl- + 4-hydroxychlorothalonil
  65016, rxn55769; Rhea 65016, 65017, 65018, 65019
NADP + 7alpha-hydroxy-3,12-dioxo-5beta-cholanate <=> NADPH + H+ + Dehydrocholic acid
  65024, rxn55770; dG'0 2.2 +/- 0.4 kcal/mol (eQuilibrator); Rhea 65024, 65025, 65026, 65027
H2O + 2 Oxidized azurin + (+)-Pinoresinol <=> 2 H+ + 2 Reduced azurin + (+)-6-hydroxypinoresinol
  65028, rxn55771; Rhea 65028, 65029, 65030, 65031
ProtoporphyrinogenIX + 3 a_quinone <=> Protoporphyrin + 3 a quinol
  65032, rxn55772; Rhea 65032, 65033, 65034, 65035
1-Acyl-sn-glycerol 3-phosphate + 1-16:0-2-18:2-phosphatidylcholine <=> 1-Palmitoylglycerophosphocholine + 1-(9Z-octadecenoyl)-2-(9Z, 12Z-octadecadienoyl)-sn-glycero-3-phosphate
  65036, rxn55773; dG'0 0.0 +/- 0.0 kcal/mol (eQuilibrator); Rhea 65036, 65037, 65038, 65039
1-16:0-2-18:2-phosphatidylethanolamine + a tri-(9Z,12Z-octadecadienoyl)-monolysocardiolipin <=> 1-16:0-lysoPE + 1',3'-bis-[1,2-di-(9Z,12Z-octadecadienoyl)-sn-glycero-3-phospho]-glycerol
  65040, rxn55774; Rhea 65040, 65041, 65042, 65043; not balanced as written (MI:C:18/H:32/O:1/R:-2)
NAD + 4-cyanobenzyl alcohol <=> NADH + H+ + 4-cyanobenzaldehyde
  65044, rxn55775; dG'0 6.9 +/- 0.3 kcal/mol (eQuilibrator); Rhea 65044, 65045, 65046, 65047
NAD + 4-acetoxybenzyl alcohol <=> NADH + H+ + 4-acetoxybenzaldehyde
  65048, rxn55776; dG'0 6.9 +/- 0.3 kcal/mol (eQuilibrator); Rhea 65048, 65049, 65050, 65051
NAD + 4-(trifluoromethyl)benzyl alcohol <=> NADH + H+ + 4-(trifluoromethyl)benzaldehyde
  65052, rxn55777; dG'0 6.9 +/- 0.3 kcal/mol (eQuilibrator); Rhea 65052, 65053, 65054, 65055
NADP + Chenodeoxyglycocholate <=> NADPH + H+ + 7-oxoglycolithocholate
  65056, rxn55778; dG'0 2.2 +/- 0.4 kcal/mol (eQuilibrator); Rhea 65056, 65057, 65058, 65059
NADP + Taurochenodeoxycholate <=> NADPH + H+ + 7-oxotaurolithocholate
  65060, rxn55779; dG'0 2.2 +/- 0.4 kcal/mol (eQuilibrator); Rhea 65060, 65061, 65062, 65063
DMAPP + siccayne => PPi + pestalodiol
  65064, rxn55780; Rhea 65064, 65065, 65066, 65067
Farnesyldiphosphate => PPi + dauca-4,7-diene
  65072, rxn55781; Rhea 65072, 65073, 65074, 65075
3 O2 + dauca-4,7-diene + 3 reduced [NADPH--hemoprotein reductase] <=> 4 H2O + 4 H+ + asperaculane D + 3 oxidized [NADPH--hemoprotein reductase]
  65076, rxn55782; Rhea 65076, 65077, 65078, 65079; not balanced as written (CPDFORMERROR)
O2 + asperaculane D + reduced [NADPH--hemoprotein reductase] <=> H2O + H+ + asperaculane E + oxidized [NADPH--hemoprotein reductase]
  65080, rxn55783; Rhea 65080, 65081, 65082, 65083; not balanced as written (CPDFORMERROR)
2 O2 + asperaculane E + 2 reduced [NADPH--hemoprotein reductase] <=> 3 H2O + CO2 + H+ + aculene D + 2 oxidized [NADPH--hemoprotein reductase]
  65084, rxn55784; Rhea 65084, 65085, 65086, 65087; not balanced as written (CPDFORMERROR)
O2 + asperaculane E + reduced [NADPH--hemoprotein reductase] <=> H2O + H+ + asperaculane G + oxidized [NADPH--hemoprotein reductase]
  65088, rxn55785; Rhea 65088, 65089, 65090, 65091; not balanced as written (CPDFORMERROR)
O2 + asperaculane G + reduced [NADPH--hemoprotein reductase] <=> 2 H2O + CO2 + aculene D + oxidized [NADPH--hemoprotein reductase]
  65092, rxn55786; Rhea 65092, 65093, 65094, 65095; not balanced as written (CPDFORMERROR)
Palmitoyl-CoA + a 2-acylglycerol <=> CoA + a 1-hexadecanoyl-2-acylglycerol
  65096, rxn55787; Rhea 65096, 65097, 65098, 65099
Palmitoyl-CoA + Glyceride <=> CoA + an hexadecanoyl-acylglycerol
  65100, rxn55788; Rhea 65100, 65101, 65102, 65103; not balanced as written (MI:C:-16/H:-32/O:-1/R:2)
aculene D + L-prolyl-[peptidyl-carrier protein] <=> aculene B + holo-[peptidyl-carrier protein]
  65104, rxn55789; Rhea 65104, 65105, 65106, 65107; not balanced as written (CPDFORMERROR)
aculene C + L-prolyl-[peptidyl-carrier protein] <=> aculene A + holo-[peptidyl-carrier protein]
  65108, rxn55790; Rhea 65108, 65109, 65110, 65111; not balanced as written (CPDFORMERROR)
O2 + 2-Oxoglutarate + aculene D => H2O + CO2 + Succinate + aculene C
  65112, rxn55791; Rhea 65112, 65113, 65114, 65115
O2 + 2-Oxoglutarate + aculene B => H2O + CO2 + Succinate + aculene A
  65116, rxn55792; Rhea 65116, 65117, 65118, 65119
H2O + S-[(2E,6E,10E)-geranylgeranyl]-L-glutathione <=> L-Glutamate + S-[(2E,6E,10E)-geranylgeranyl]-L-cysteinylglycine
  65120, rxn55793; dG'0 -3.5 +/- 0.7 kcal/mol (eQuilibrator); Rhea 65120, 65121, 65122, 65123
Ethanol + Benzoyl-CoA <=> CoA + benzylacetate
  65124, rxn55794; dG'0 -1.5 +/- 0.7 kcal/mol (eQuilibrator); Rhea 65124, 65125, 65126, 65127
Palmitoyl-CoA + 1-(10Z-heptadecenoyl)-sn-glycero-3-phosphoethanolamine <=> CoA + 1-(10Z-heptadecenoyl)-2-hexadecanoyl-sn-glycero-3-phosphoethanolamine
  65128, rxn55795; dG'0 0.3 +/- 0.6 kcal/mol (eQuilibrator); Rhea 65128, 65129, 65130, 65131
O2 + 2-Oxoglutarate + preaustinoid A1 => H2O + CO2 + Succinate + preaustinoid A2
  65132, rxn55796; Rhea 65132, 65133, 65134, 65135
Oleoyl-CoA + 1-(10Z-heptadecenoyl)-sn-glycero-3-phosphoethanolamine <=> CoA + 1-(10Z-heptadecenoyl)-2-(9Z-octadecenoyl)-sn-glycero-3-phosphoethanolamine
  65136, rxn55797; dG'0 -0.3 +/- 0.6 kcal/mol (eQuilibrator); Rhea 65136, 65137, 65138, 65139
O2 + 3 H+ + Donor-H2 + protoaustinoid A <=> H2O + Sulfur-Acceptors + berkeleyone A
  65140, rxn55798; Rhea 65140, 65141, 65142, 65143; not balanced as written (CI:-2)
O2 + 2-Oxoglutarate + berkeleyone A => H2O + CO2 + Succinate + preaustinoid A
  65144, rxn55799; Rhea 65144, 65145, 65146, 65147
UDP-glucose + Phloretin => UDP + H+ + trilobatin
  65148, rxn55800; dG'0 -18.3 +/- 0.5 kcal/mol (eQuilibrator); Rhea 65148, 65149, 65150, 65151
O2 + 2-Oxoglutarate + preaustinoid A2 => H2O + CO2 + Succinate + preaustinoid A3
  65156, rxn55801; Rhea 65156, 65157, 65158, 65159
Benzoyl-CoA + 2-hexanol <=> CoA + hexan-2-yl benzoate
  65160, rxn55802; dG'0 -0.3 +/- 0.6 kcal/mol (eQuilibrator); Rhea 65160, 65161, 65162, 65163
Benzoyl-CoA + hexan-3-ol <=> CoA + hexan-3-yl benzoate
  65164, rxn55803; dG'0 -0.3 +/- 0.6 kcal/mol (eQuilibrator); Rhea 65164, 65165, 65166, 65167
O2 + 2 H+ + Donor-H2 + preaustinoid A <=> H2O + Sulfur-Acceptors + preaustinoid A1
  65168, rxn55804; Rhea 65168, 65169, 65170, 65171; not balanced as written (CI:-2)
H2O + (3Z,5E)-dodeca-3,5-dienoyl-CoA => CoA + H+ + (3Z,5E)-dodecadienoate
  65172, rxn55805; dG'0 -7.0 +/- 0.4 kcal/mol (eQuilibrator); Rhea 65172, 65173, 65174, 65175
Sulfur-Acceptors + protoaustinoid A <=> 2 H+ + Donor-H2 + protoaustinoid B
  65176, rxn55806; Rhea 65176, 65177, 65178, 65179; not balanced as written (CI:2)
O2 + 3 H+ + Donor-H2 + protoaustinoid B <=> H2O + Sulfur-Acceptors + preaustinoid A
  65180, rxn55807; Rhea 65180, 65181, 65182, 65183; not balanced as written (CI:-2)
O2 + 2-Oxoglutarate + preaustinoid A1 => H2O + CO2 + Succinate + berkeleyone B
  65184, rxn55808; Rhea 65184, 65185, 65186, 65187
O2 + 2-Oxoglutarate + berkeleyone B => H2O + CO2 + Succinate + berkeleydione
  65188, rxn55809; Rhea 65188, 65189, 65190, 65191
2 O2 + 2 2-Oxoglutarate + preaustinoid A => H2O + 2 CO2 + 2 Succinate + berkeleytrione
  65192, rxn55810; Rhea 65192, 65193, 65194, 65195
H2O + NAD + 2-aminoethylcysteine <=> NADH + NH3 + H+ + S-(acetaldehyde)-L-cysteine
  65196, rxn55811; dG'0 10.3 +/- 0.5 kcal/mol (eQuilibrator); Rhea 65196, 65197, 65198, 65199
S-(acetaldehyde)-L-cysteine => H2O + H+ + (4S)-5,6-dihydro-4H-1,3-thiazine-4-carboxylate
  65200, rxn55812; Rhea 65200, 65201, 65202, 65203
H2O + (R)-3-Hydroxybutanoyl-CoA => CoA + H+ + (R)-3-Hydroxybutanoate
  65204, rxn55813; dG'0 -5.8 +/- 2.0 kcal/mol (dGPredictor); Rhea 65204, 65205, 65206, 65207
H2O + (2E)-Dodecenoyl-CoA => CoA + H+ + (2E)-dodecenoate
  65212, rxn55814; dG'0 -7.0 +/- 0.4 kcal/mol (eQuilibrator); Rhea 65212, 65213, 65214, 65215
H2O + 3-Oxododecanoyl-CoA => CoA + H+ + 3-Oxododecanoate
  65216, rxn55815; dG'0 -9.5 +/- 1.6 kcal/mol (dGPredictor); Rhea 65216, 65217, 65218, 65219
NADP + benzene cis-dihydrodiol => NADPH + H+ + Catechol
  65220, rxn55816; Rhea 65220, 65221, 65222, 65223
NADP + (1R,2R)-1,2-dihydronaphthalene-1,2-diol => NADPH + H+ + 1,2-Naphthalenediol
  65224, rxn55817; Rhea 65224, 65225, 65226, 65227
H2O + 3-hydroxydodecanoyl-CoA => CoA + H+ + 3-hydroxydodecanoate
  65232, rxn55818; dG'0 -7.0 +/- 0.4 kcal/mol (eQuilibrator); Rhea 65232, 65233, 65234, 65235
H2O + (Z)-11-octadecenoic acyl-CoA => CoA + H+ + (Z)-11-octadecenoic acid
  65240, rxn55819; dG'0 -6.7 +/- 1.5 kcal/mol (dGPredictor); Rhea 65240, 65241, 65242, 65243